XCR1: pathway-derived functional interactions
Reactome functional interaction network. Organism: Homo sapiens.

XCR1 is acted on by [catalysis, shared input] CYSLTR1, CYSLTR2.
XCR1 is functionally linked, without direction, to [same complex, shared input] GNA11, GNA14, GNA15, GNAQ, GNB1, GNG2, XCL1, XCL2.